K-Cl cotransporter 4
Class: transporter
Family: SLC12 family of cation-coupled chloride transporters
Genes: human SLC12A7; mouse Slc12a7; rat Slc12a7

Ligands:
DIOA (inhibitor, inhibition, non-selective; human)